Organism: Helicobacter mustelae 12198
Source: RegPrecise 3
Regulator type: RNA regulatory element
Size: 1 genes in 1 operons
Method: comparative genomics reconstruction; positions are relative to the first gene's start codon

Regulated operons:
Operon omp_thi
  Element: GCCTACAAGTGACGG... at -150 (score 53)
  omp_thi (HMU13980): Predicted thiamin-specific outer membrane transporter, TonB-dependent

Regulon: TPP regulon
Biological process: Thiamine transport; Thiamine biosynthesis
Effector: Thiamine pyrophosphate
Regulator family: RF00059
Regulog: TPP - Helicobacteraceae
